Possible Homo sapiens genes, matched automatically to the figure's text: WNT8B, WNT7A, WNT10B, WNT5B, WNT4, MAPK3, WNT1, WNT3A, WNT8A, WNT6, WNT3, WNT16, WNT2B, WNT9A, MAPK1, WNT7B, WNT5A, WNT9B, SLC2A1, WNT10A, WNT2, WNT11

Caption: An association graph of (A) the top 10 gene sets in the (b ↦ p} transition and (B) the gene sets with p < 0.05 for the (b ↦ p} transition. The red lines indicate a positive dependence while the blue lines indicate a negative dependence. Distances between gene sets reflect the strength of dependencies. See for full pathway names.
Paper: Modeling Cancer Progression via Pathway Dependencies. Elena J Edelman, et al. PLoS Comput Biol. 2008 Feb;4(2):e28. PMC2242820, Figure 2
Pathway figure: Modeling Cancer Progression via Pathway Dependencies
